Pathway: D-glucarate degradation
Organism: Xanthomonas campestris pv. campestris (strain ATCC 33913 / DSM 3586 / NCPPB 528 / LMG 568 / P 25)

Class: Carbohydrate acid metabolism

Sub-pathway: 2,5-dioxopentanoate from D-glucarate
Step 2 of 2: Probable 5-dehydro-4-deoxyglucarate dehydratase, gene XCC3245, UniProt Q8P5U0, EC 4.2.1.41
  5-dehydro-4-deoxy-D-glucarate + H(+) = 2,5-dioxopentanoate + CO2 + H2O [RHEA:24608]
  Evidence for the pathway: by sequence model
